Reaction catalysed:
- penicillin N + 2-oxoglutarate + O2 = deacetoxycephalosporin C + succinate + CO2 + H2O
Rhea reactions: penicillin N + 2-oxoglutarate + O2 = deacetoxycephalosporin C + succinate + CO2 + H2O (RHEA:20748)
Cofactors recorded on its proteins: Fe cation (3), L-ascorbate (3)
Pathways recorded on its proteins:
- Antibiotic biosynthesis; cephalosporin C biosynthesis (3)

Swiss-Prot proteins (3 in 3 organisms):
- Amycolatopsis lactamdurans (Nocardia lactamdurans): cefE (Q03047)
- Hapsidospora chrysogena (Acremonium chrysogenum): CEFEF (P11935)
- Streptomyces clavuligerus: cefE (P18548)

This is EC 1.14.20.1, deacetoxycephalosporin-C synthase.
Other names: DAOCS; DAOC synthase; penicillin N expandase
Class: Oxidoreductases (EC 1.-.-.-) > Acting on paired donors, with incorporation or reduction of molecular oxygen. The oxygen incorporated need not be derived from O2 (EC 1.14.-.-) > With 2-oxoglutarate as one donor, and the other dehydrogenated (EC 1.14.20.-)
Comments:
- Forms part of the penicillin biosynthesis pathway.
